L-valine biosynthesis in Prosthecochloris aestuarii (strain DSM 271 / SK 413)

Class: Amino-acid biosynthesis

Sub-pathway: L-valine from pyruvate
Step 2 of 4: Ketol-acid reductoisomerase (NADP(+)), gene ilvC (Paes_0741), UniProt B4S6N3, EC 1.1.1.86
  (2R)-2,3-dihydroxy-3-methylbutanoate + NADP(+) = (2S)-2-acetolactate + NADPH + H(+) [RHEA:22068]
  (2R,3R)-2,3-dihydroxy-3-methylpentanoate + NADP(+) = (S)-2-ethyl-2-hydroxy-3-oxobutanoate + NADPH + H(+) [RHEA:13493]
  Cofactors: Mg(2+)
  Function: Involved in the biosynthesis of branched-chain amino acids (BCAA). Catalyzes an alkyl-migration followed by a ketol-acid reduction of (S)-2-acetolactate (S2AL) to yield (R)-2,3-dihydroxy-isovalerate. In the isomerase reaction, S2AL is rearranged via a Mg-dependent methyl migration to produce 3-hydroxy-3-methyl-2-ketobutyrate (HMKB). In the reductase reaction, this 2-ketoacid undergoes a metal-dependent reduction by NADPH to yield (R)-2,3-dihydroxy-isovalerate.
  Evidence for the pathway: by sequence model
